# PITPNM3
Organism: Homo sapiens
Identifier: Q9BZ71
Protein name: Membrane-associated phosphatidylinositol transfer protein 3

Regulation collected from pathway and interaction resources:
1. CCL18 (C-C motif chemokine 18) acts on PITPNM3 [ICELLNET, InnateDB, connectomeDB2020; PMID 22633458, 21481794, 24218476]
2. PTK2B (Protein-tyrosine kinase 2-beta) acts on PITPNM3 [HPRD, Lit-BM-17, PhosphoPoint; PMID 10022914]
3. AR (Androgen receptor) regulates transcription of PITPNM3 [HTRIdb; PMID 20610535]

Intercellular roles and location: cell surface, intracellular, receptor